Drug group: Diatrizoic acid
KEGG drug group DG01172

[Members]
* D02240  Diatrizoic acid (USP); Amidotrizoic acid (JP19)
* D01013  Diatrizoate sodium (USP); Sodium amidotrizoate (INN)
* D01940  Meglumine sodium amidotrizoate (JP19)  <JP/US>
* D02015  Diatrizoate meglumine (USP)  <US>
* D03768  Diatrizoate sodium I 125 (USAN)
* D03770  Diatrizoate sodium I 131 (USAN)

[Comment]
* ATC code: V08AA01
